dTDP-4-dehydro-2,6-dideoxy-alpha-D-allose (cpd24115) in ModelSEED biochemistry

formula C16H22N2O14P2, charge -2, mass 530.0; SMILES Cc1cn([C@H]2C[C@H](O)[C@@H](COP(=O)([O-])OP(=O)([O-])O[C@@H]3C[C@H](O)C(=O)[C@@H](C)O3)O2)c(=O)[nH]c1=O; InChIKey AONILRCSLAIOQE-KISRQWFGSA-L

Synonyms: dTDP-4-keto-2,6-dideoxy-alpha-D-allose; dTDP-4-oxo-2,6-dideoxy-alpha-D-allose; dTDP-4-oxo-2,6-dideoxy-alpha-D-gulose

MetaCyc CPD-13985

Consumed in:
- dTDP-4-dehydro-2,6-dideoxy-alpha-D-allose + NAD-P-OR-NOP <=> H+ + dTDP 1-ester with (6R)-5,6-dihydro-4-hydroxy-6-methyl-5-oxo-2H-pyran + NADH-P-OR-NOP (rxn23261, EC 1.17.1.-)
- S-Adenosyl-L-methionine + dTDP-4-dehydro-2,6-dideoxy-alpha-D-allose <=> S-Adenosyl-homocysteine + H+ + dTDP-(2R,4R,6S)-4,6-dihydroxy-2,4-dimethyloxan-3-one (rxn23264, EC 2.1.1.-)
- NADP + dTDP-4-dehydro-2,6-dideoxy-alpha-D-allose <=> NADPH + H+ + dTDP 1-ester with (6R)-5,6-dihydro-4-hydroxy-6-methyl-5-oxo-2H-pyran (rxn37170, EC 1.17.1.-)
- NAD + dTDP-4-dehydro-2,6-dideoxy-alpha-D-allose <=> NADH + H+ + dTDP 1-ester with (6R)-5,6-dihydro-4-hydroxy-6-methyl-5-oxo-2H-pyran (rxn37171, EC 1.17.1.-)